Organism: Homo sapiens
Source: DisGeNet, disease

Members (2):
- RNASEH1, RRM2B

Category: Adult-onset chronic progressive external ophthalmoplegia with mitochondrial myopathy